A human disease entry

## Genes
  (AEI1) KRT10 (keratin 10)
  (AEI2) KRT1 (keratin 1)

## Pathways
  Cornified envelope formation (hsa04382)

## Networks
  Cornified envelope formation (nt06545)

The disease described above: Annular epidermolytic ichthyosis
KEGG disease H02265
Also called: Cyclic ichthyosis with epidermolytic hyperkeratosis
Category: Congenital malformation

Annular epidermolytic ichthyosis (AEI), also known as cyclic ichthyosis with epidermolytic hyperkeratosis (CIEHK), is a rare phenotypic variant of bullous congenital ichthyosiform erythroderma. AEI is an autosomal dominant disorder characterized by intermittent development of polycyclic, erythematous, scaly plaques on the trunk and proximal extremities. Mutations in keratin 10 or 1 have been identified in AEI.

## Parent group
  Bullous congenital ichthyosiform erythroderma (BCIE)
  Congenital ichthyosis

## Classification
  Human diseases in ICD-11 classification > 14 Diseases of the skin > Genetic or developmental disorders affecting the skin > EC20  Genetic disorders of keratinisation
  Pathway-based classification of diseases > Cellular processes > nt06545  Cornified envelope formation

## Cross-references
  ICD-11: EC20.03
  MeSH: C564367
  OMIM: 607602 620148

## References
  Jha A et al. Annular epidermolytic ichthyosis: a rare phenotypic variant of bullous congenital ichthyosiform erythroderma. Indian J Dermatol Venereol Leprol 81:194-7 (2015) doi:10.4103/0378-6323.152299
  Joh GY et al. A novel dinucleotide mutation in keratin 10 in the annular epidermolytic ichthyosis variant of bullous congenital ichthyosiform erythroderma. J Invest Dermatol 108:357-61 (1997) PMID:9036939 [AEI1]
  Sybert VP et al. Cyclic ichthyosis with epidermolytic hyperkeratosis: A phenotype conferred by mutations in the 2B domain of keratin K1. Am J Hum Genet 64:732-8 (1999) PMID:10053007 [AEI2]
